Possible Homo sapiens genes, matched automatically to the figure's text: AHR, ARNT, CYP1A1, CYP1B1, CYP1A2
Possible Mus musculus genes, matched automatically to the figure's text: Ahr, Arnt, Cyp1a1, Cyp1b1, Cyp1a2

Caption: AhR/CYP1 activation signaling pathway.
Paper: Influence of the Aryl Hydrocarbon Receptor Activating Environmental Pollutants on Autism Spectrum Disorder. Hevna Dhulkifle, et al. Int J Mol Sci. 2021 Sep;22(17):9258. PMC8431328, F1
Pathway figure: Influence of the Aryl Hydrocarbon Receptor Activating Environmental Pollutants on Autism Spectrum Disorder
